Curated chemical-gene interactions, Comparative Toxicogenomics Database
Organism: Mus musculus

Effects on cell and tissue processes:
- adamantylcarbonyl-arginyl-phenylalaninamide inhibits the reaction [dNPA peptide promotes the reaction [the compound results in decreased behavioral response to pain]], in Tail (PMID 26472125)
- adamantylcarbonyl-arginyl-phenylalaninamide inhibits the reaction [NPFF protein inhibits the reaction [the compound results in decreased behavioral response to pain]], in Tail (PMID 26472125)
- adamantylcarbonyl-arginyl-phenylalaninamide inhibits the reaction [NPVF protein promotes the reaction [the compound results in decreased behavioral response to pain]], in Tail (PMID 26472125)
- dNPA peptide promotes the reaction [the compound results in decreased behavioral response to pain], in Tail (PMID 26472125)
- NPFF protein inhibits the reaction [the compound results in decreased behavioral response to pain], in Tail (PMID 26472125)
- NPVF protein promotes the reaction [the compound results in decreased behavioral response to pain], in Tail (PMID 26472125)
- the compound results in decreased behavioral response to pain, in Tail (PMID 26472125)

Compound: VDPVNFKLLSH-OH (MeSH C586692)
